LINC00824 (Homo sapiens): relations recorded in Comparative Toxicogenomics Database

LINC00824 is affected by Aflatoxin B2 alpha [PMID 30157460]; aflatoxin B1 [PMID 30157460]; benzo[a]pyrene [PMID 30157460]; benzo[e]pyrene [PMID 30157460]; methapyrilene [PMID 30157460].